Curated chemical-gene interactions, Comparative Toxicogenomics Database (part 1 of 2)
Organism: Homo sapiens

The compound results in increased expression of mRNA:
- ADCY9, AMD1, BLVRB, BOD1, BOP1, C19orf48P, C1orf226, CA12, CAP2, CCDC88C, CCND1, CDC6, CDCA7, CDT1, CISH, CUEDC1, CYP4F22, DDX10, DDX21, DHX33, DKC1, E2F4, ECE2, EEIG1, EGR3, ELOVL2, EXOSC2, GAB2, GINS3, GREB1, HNRNPAB, HSPB8, IGF1R, IGFBP4, ISG20L2, KLF10, LRRFIP2, MANEAL, MREG, MRPS2, MYB, MYC, MYOF, NAB2, NBPF1, NEIL2, NOLC1, NOP56, NPEPPS, NPY1R, NRIP1, NXT1, OGFOD1, OLFM1, PES1, PNO1, PNP, PPIF, PPM1K, PTGES, RAB31, RARA, RBM24, RCL1, RET, RPP25, RRS1, SDF2L1, SFXN2, SIAH2, SLC22A5, SLC25A15, SLC25A28, SLC26A2, SLC3A2, SNHG28, SNRPD1, SRM, SRSF7, STC2, TFAP4, TFF1, TFRC, TIPIN, TMED8, TOMM40, TPBG, TPD52L1, TRMT1, TSKU, TSPYL5, UMPS, WDR4, WFS1, WWC1, XBP1, YRDC, ZNF703 (PMID 21233418)
- DLX5, ESR1, FABP4, FOS, LEP, LPL, PPARG, RUNX2, SLC2A4, SPARC, SPP1 (PMID 25014179)
- CXCL12, PGR (PMID 19797619)
- SOD2, SOD3 (PMID 12816884)
- ATP7A (PMID 17109627)
- ESRRA (PMID 12960079)
- HOXA10 (PMID 21670700)
- KLK10 (PMID 20686372)
- TP53 (PMID 18204794)
- ZEB1 (PMID 18622689)

The compound results in decreased expression of mRNA:
- ABCC5, ABCG1, ABHD17C, ACKR3, ALAD, ANK3, ATP8B2, CSRNP1, BBS5, BCAR3, BCL3, BCL9L, BLNK, BMP7, BTG1, CCNG2, CDKN1A, CDKN2B, CGN, CLIP1, CLK4, COA1, CRIM1, CSH1, CTDSP1, DIXDC1, EFNA1, ENC1, EPB41L4A, EPS8, ERBB2, FA2H, FAM107B, FAM110B, FAM110C, FAM204A, FAM20C, FAM43A, SACK1B, FBXL18, FOXP4, FRAT1, FRMD6, FUT8, GLCCI1, GPR157, HOXC13, ID3, IGSF3, INSIG2, IRF2, IRF2BPL, LNX1, LRCH3, LYPD3, MBOAT2, MCC, MEAF6, MMP16, MYO1B, NEFM, NRG3, PCED1B, PIK3C2B, PIK3R3, PLEKHF1, PLS1, PMP22, PPP4R3B, PRSS8, PTPN12, PWWP3B, RAB27B, RHBDF1, RHBDL2, RHOT1, RND1, RPS6KA6, RSPH10B, RXRA, SCHIP1, SCYL3, SESN1, SH3BP4, SH3RF1, SHROOM2, SLC9A1, SLIT2, SMPD1, SMTN, SOX9, ST8SIA2, ST8SIA4, STOM, STRADA, SYT1, TACC1, TACSTD2, TATDN3, TCEAL1, TGFB3, TIMM23, TM4SF1, TMEFF1, TP53INP1, TSC22D1, TWIST1, VTN, ZNF467, ZNF704, ZNF821 (PMID 21233418)
- TNFRSF11A, TNFRSF11B, TNFSF11 (PMID 16005483)

The compound results in increased expression of protein:
- AGT (PMID 185040)
- BCL2 (PMID 16007339)
- F2 (PMID 4688259)
- GOT1 (PMID 3992737)
- MMP14 (PMID 18570937)
- OXT (PMID 16554389)
- TBX3 (PMID 21098263)

The compound affects the expression of mRNA:
- AREG, BSN, CDH2, NPY1R, RBBP8 (PMID 15473135)

The compound results in decreased expression of protein:
- COMT (PMID 17138778)
- REN (PMID 185040)
- SERPINC1 (PMID 4688259)

The compound results in increased activity of protein:
- ATP7A (PMID 17109627)
- ESR1 (PMID 35077665)

The compound deficiency results in decreased expression of protein:
- ESR1 (PMID 12021401)
- MYC (PMID 17186241)

The compound results in increased expression of:
- ESRRA (PMID 15821111)
- TFF1 (PMID 15847785)

The compound binds to protein:
- AHR (PMID 10478797)

The compound deficiency results in increased phosphorylation of protein:
- BAD (PMID 17186241)

The compound results in increased expression of protein alternative form:
- PGR (PMID 15806153)

The compound deficiency results in decreased degradation of protein:
- RNF144B (PMID 29724995)

The compound results in decreased activity of protein:
- SERPINC1 (PMID 55783)

The compound affects the localization of protein:
- TBX3 (PMID 21098263)

Interactions in context:
- afimoxifene inhibits the reaction [the compound results in decreased expression of ABCC5 mRNA] (PMID 21233418)
- afimoxifene inhibits the reaction [the compound results in decreased expression of ABCG1 mRNA] (PMID 21233418)
- afimoxifene inhibits the reaction [the compound results in decreased expression of ABHD17C mRNA] (PMID 21233418)
- ABL1 protein results in increased susceptibility to the compound (PMID 20234815)
- afimoxifene inhibits the reaction [the compound results in decreased expression of ACKR3 mRNA] (PMID 21233418)
- afimoxifene inhibits the reaction [the compound results in increased expression of ADCY9 mRNA] (PMID 21233418)
- AKR1C4 gene polymorphism affects the susceptibility to [the compound co-treated with Medroxyprogesterone Acetate] (PMID 15987428)
- afimoxifene inhibits the reaction [the compound results in decreased expression of ALAD mRNA] (PMID 21233418)
- afimoxifene inhibits the reaction [the compound results in increased expression of AMD1 mRNA] (PMID 21233418)
- afimoxifene inhibits the reaction [the compound results in decreased expression of ANK3 mRNA] (PMID 21233418)
- AR protein mutant form results in increased susceptibility to the compound (PMID 27473015)
- [AR protein mutant form results in increased susceptibility to the compound] which results in increased activity of AR protein mutant form (PMID 27473015)
- the compound promotes the reaction [ATP7A protein affects the transport of Copper] (PMID 17109627)
- the compound results in increased expression of and affects the localization of ATP7A protein (PMID 17109627)
- afimoxifene inhibits the reaction [the compound results in decreased expression of ATP8B2 mRNA] (PMID 21233418)
- afimoxifene inhibits the reaction [the compound results in decreased expression of AXUD1 mRNA] (PMID 21233418)
- afimoxifene inhibits the reaction [the compound results in decreased expression of BBS5 mRNA] (PMID 21233418)
- afimoxifene inhibits the reaction [the compound results in decreased expression of BCAR3 mRNA] (PMID 21233418)
- afimoxifene inhibits the reaction [the compound results in decreased expression of BCL3 mRNA] (PMID 21233418)
- afimoxifene inhibits the reaction [the compound results in decreased expression of BCL9L mRNA] (PMID 21233418)
- afimoxifene inhibits the reaction [the compound results in decreased expression of BLNK mRNA] (PMID 21233418)
- afimoxifene inhibits the reaction [the compound results in increased expression of BLVRB mRNA] (PMID 21233418)
- afimoxifene inhibits the reaction [the compound results in decreased expression of BMP7 mRNA] (PMID 21233418)
- afimoxifene inhibits the reaction [the compound results in increased expression of BOD1 mRNA] (PMID 21233418)
- afimoxifene inhibits the reaction [the compound results in increased expression of BOP1 mRNA] (PMID 21233418)
- afimoxifene inhibits the reaction [the compound results in decreased expression of BTG1 mRNA] (PMID 21233418)
- afimoxifene inhibits the reaction [the compound results in increased expression of C19ORF48P mRNA] (PMID 21233418)
- afimoxifene inhibits the reaction [the compound results in increased expression of C1ORF226 mRNA] (PMID 21233418)
- afimoxifene inhibits the reaction [the compound results in increased expression of CA12 mRNA] (PMID 21233418)
- afimoxifene inhibits the reaction [the compound results in increased expression of CAP2 mRNA] (PMID 21233418)
- afimoxifene inhibits the reaction [the compound results in increased expression of CCDC88C mRNA] (PMID 21233418)
- afimoxifene inhibits the reaction [the compound results in increased expression of CCND1 mRNA] (PMID 21233418)
- [the compound co-treated with INS protein] inhibits the reaction [PTEN protein results in decreased expression of CCND1 protein] (PMID 11230179)
- afimoxifene inhibits the reaction [the compound results in decreased expression of CCNG2 mRNA] (PMID 21233418)
- afimoxifene inhibits the reaction [the compound results in increased expression of CDC6 mRNA] (PMID 21233418)
- afimoxifene inhibits the reaction [the compound results in increased expression of CDCA7 mRNA] (PMID 21233418)
- afimoxifene inhibits the reaction [the compound results in decreased expression of CDKN1A mRNA] (PMID 21233418)
- [the compound co-treated with INS protein] inhibits the reaction [PTEN protein results in increased expression of CDKN1B protein] (PMID 11230179)
- the compound inhibits the reaction [PTEN protein results in increased expression of CDKN1B protein] (PMID 11230179)
- afimoxifene inhibits the reaction [the compound results in decreased expression of CDKN2B mRNA] (PMID 21233418)
- afimoxifene inhibits the reaction [the compound results in increased expression of CDT1 mRNA] (PMID 21233418)
- CGB3 protein results in increased abundance of the compound (PMID 16085667)
- afimoxifene inhibits the reaction [the compound results in decreased expression of CGN mRNA] (PMID 21233418)
- afimoxifene inhibits the reaction [the compound results in increased expression of CISH mRNA] (PMID 21233418)
- afimoxifene inhibits the reaction [the compound results in decreased expression of CLIP1 mRNA] (PMID 21233418)
- afimoxifene inhibits the reaction [the compound results in decreased expression of CLK4 mRNA] (PMID 21233418)
- afimoxifene inhibits the reaction [the compound results in decreased expression of COA1 mRNA] (PMID 21233418)
- COMT gene polymorphism affects the metabolism of the compound (PMID 15777990)
- COMT protein affects the metabolism of the compound (PMID 15987428)
- afimoxifene inhibits the reaction [the compound results in decreased expression of CRIM1 mRNA] (PMID 21233418)
- afimoxifene inhibits the reaction [the compound results in decreased expression of CSH1 mRNA] (PMID 21233418)
- afimoxifene inhibits the reaction [the compound results in decreased expression of CTDSP1 mRNA] (PMID 21233418)
- afimoxifene inhibits the reaction [the compound results in increased expression of CUEDC1 mRNA] (PMID 21233418)
- afimoxifene inhibits the reaction [the compound results in increased expression of CXCL12 mRNA] (PMID 21233418)
- glyceollin inhibits the reaction [the compound results in increased expression of CXCL12 mRNA] (PMID 19797619)
- CYP17A1 promoter polymorphism affects the metabolism of the compound (PMID 16850246)
- CYP17A1 protein affects the chemical synthesis of the compound (PMID 15341023)
- CYP19A1 protein affects the chemical synthesis of the compound (PMID 12839940, 16020944, 16033851)
- CYP19A1 protein results in increased chemical synthesis of the compound (PMID 15623590, 16397352, 16670151)
- the compound analog binds to and results in decreased activity of CYP19A1 protein (PMID 16039845)
- CYP1A1 gene SNP results in increased degradation of the compound (PMID 15647817)
- CYP1A1 protein results in increased hydroxylation of the compound (PMID 15341023, 15734958, 15856430)
- CYP1A2 protein results in increased hydroxylation of the compound (PMID 15734958)
- CYP1B1 gene polymorphism affects the metabolism of the compound (PMID 15777990, 16850246)
- CYP1B1 gene polymorphism affects the susceptibility to [the compound co-treated with Medroxyprogesterone Acetate] (PMID 15987428)
- CYP1B1 protein affects the metabolism of the compound (PMID 15987428)
- CYP1B1 protein results in increased hydroxylation of the compound (PMID 15734958)
- afimoxifene inhibits the reaction [the compound results in increased expression of CYP4F22 mRNA] (PMID 21233418)
- afimoxifene inhibits the reaction [the compound results in increased expression of DDX10 mRNA] (PMID 21233418)
- afimoxifene inhibits the reaction [the compound results in increased expression of DDX21 mRNA] (PMID 21233418)
- afimoxifene inhibits the reaction [the compound results in increased expression of DHX33 mRNA] (PMID 21233418)
- afimoxifene inhibits the reaction [the compound results in decreased expression of DIXDC1 mRNA] (PMID 21233418)
- afimoxifene inhibits the reaction [the compound results in increased expression of DKC1 mRNA] (PMID 21233418)
- [Parathion co-treated with the compound] results in increased expression of DVL1 mRNA (PMID 18204794)
- afimoxifene inhibits the reaction [the compound results in increased expression of E2F4 mRNA] (PMID 21233418)
- afimoxifene inhibits the reaction [the compound results in increased expression of ECE2 mRNA] (PMID 21233418)
- afimoxifene inhibits the reaction [the compound results in increased expression of EEIG1 mRNA] (PMID 21233418)
- afimoxifene inhibits the reaction [the compound results in decreased expression of EFNA1 mRNA] (PMID 21233418)
- afimoxifene inhibits the reaction [the compound results in increased expression of EGR3 mRNA] (PMID 21233418)
- afimoxifene inhibits the reaction [the compound results in increased expression of ELOVL2 mRNA] (PMID 21233418)
- afimoxifene inhibits the reaction [the compound results in decreased expression of ENC1 mRNA] (PMID 21233418)
- afimoxifene inhibits the reaction [the compound results in decreased expression of EPB41L4A mRNA] (PMID 21233418)
- afimoxifene inhibits the reaction [the compound results in decreased expression of EPS8 mRNA] (PMID 21233418)
- afimoxifene inhibits the reaction [the compound results in decreased expression of ERBB2 mRNA] (PMID 21233418)
- ESR1 protein affects the reaction [the compound results in increased expression of VDR mRNA] (PMID 15664452)
- HDAC4 protein inhibits the reaction [the compound results in increased activity of ESR1 protein] (PMID 16051668)
- [MIR301A mRNA results in decreased expression of ESR1 protein] which results in decreased susceptibility to the compound (PMID 29763890)
- Tamoxifen inhibits the reaction [the compound results in increased activity of ESR1 protein] (PMID 35077665)
- ESR2 protein affects the reaction [the compound results in increased expression of VDR mRNA] (PMID 15664452)
- afimoxifene inhibits the reaction [the compound results in increased expression of EXOSC2 mRNA] (PMID 21233418)
- the compound results in increased activity of and results in increased expression of F7 protein (PMID 12456630)
- Progestins inhibits the reaction [the compound results in increased activity of and results in increased expression of F7 protein] (PMID 12456630)
- afimoxifene inhibits the reaction [the compound results in decreased expression of FA2H mRNA] (PMID 21233418)
- afimoxifene inhibits the reaction [the compound results in decreased expression of FAM107B mRNA] (PMID 21233418)
- afimoxifene inhibits the reaction [the compound results in decreased expression of FAM110B mRNA] (PMID 21233418)
- afimoxifene inhibits the reaction [the compound results in decreased expression of FAM110C mRNA] (PMID 21233418)
- afimoxifene inhibits the reaction [the compound results in decreased expression of FAM204A mRNA] (PMID 21233418)
- afimoxifene inhibits the reaction [the compound results in decreased expression of FAM20C mRNA] (PMID 21233418)
- afimoxifene inhibits the reaction [the compound results in decreased expression of FAM43A mRNA] (PMID 21233418)
- afimoxifene inhibits the reaction [the compound results in decreased expression of FAM83B mRNA] (PMID 21233418)
- afimoxifene inhibits the reaction [the compound results in decreased expression of FBXL18 mRNA] (PMID 21233418)
- FGF9 protein promotes the reaction [the compound results in increased expression of TBX3 protein] (PMID 21098263)
- afimoxifene inhibits the reaction [the compound results in decreased expression of FOXP4 mRNA] (PMID 21233418)
- afimoxifene inhibits the reaction [the compound results in decreased expression of FRAT1 mRNA] (PMID 21233418)
- afimoxifene inhibits the reaction [the compound results in decreased expression of FRMD6 mRNA] (PMID 21233418)
- FSHB protein results in increased abundance of the compound (PMID 17099214)
- afimoxifene inhibits the reaction [the compound results in decreased expression of FUT8 mRNA] (PMID 21233418)
- afimoxifene inhibits the reaction [the compound results in increased expression of GAB2 mRNA] (PMID 21233418)
- afimoxifene inhibits the reaction [the compound results in increased expression of GINS3 mRNA] (PMID 21233418)
- afimoxifene inhibits the reaction [the compound results in decreased expression of GLCCI1 mRNA] (PMID 21233418)
- afimoxifene inhibits the reaction [the compound results in decreased expression of GPR157 mRNA] (PMID 21233418)
- afimoxifene inhibits the reaction [the compound results in increased expression of GREB1 mRNA] (PMID 21233418)
- the compound deficiency results in decreased phosphorylation of and results in increased activity of GSK3B protein (PMID 29724995)
- GSK3B protein promotes the reaction [the compound deficiency results in decreased degradation of RNF144B protein] (PMID 29724995)
- afimoxifene inhibits the reaction [the compound results in increased expression of HNRNPAB mRNA] (PMID 21233418)
- Copper promotes the reaction [[Progesterone co-treated with the compound] results in decreased expression of HOXA10 mRNA] (PMID 32004626)
- [Medroxyprogesterone Acetate co-treated with the compound] results in increased expression of HOXA10 mRNA (PMID 21670700)
- [Progesterone co-treated with the compound] results in decreased expression of HOXA10 mRNA (PMID 32004626)
- afimoxifene inhibits the reaction [the compound results in decreased expression of HOXC13 mRNA] (PMID 21233418)
- [Malathion co-treated with the compound] results in increased expression of HRAS mRNA (PMID 18204794)
- [Parathion co-treated with the compound] results in increased expression of HRAS mRNA (PMID 18204794)
- afimoxifene inhibits the reaction [the compound results in increased expression of HSPB8 mRNA] (PMID 21233418)
- afimoxifene inhibits the reaction [the compound results in decreased expression of ID3 mRNA] (PMID 21233418)
- afimoxifene inhibits the reaction [the compound results in increased expression of IGF1R mRNA] (PMID 21233418)
- afimoxifene inhibits the reaction [the compound results in increased expression of IGFBP4 mRNA] (PMID 21233418)
- afimoxifene inhibits the reaction [the compound results in decreased expression of IGSF3 mRNA] (PMID 21233418)
- [the compound co-treated with IL1B protein] results in increased expression of MMP3 mRNA (PMID 18570937)
- [the compound co-treated with Progesterone co-treated with IL1B protein] results in increased expression of MMP14 mRNA (PMID 18570937)
- [the compound co-treated with Progesterone co-treated with IL1B protein] results in increased expression of MMP3 mRNA (PMID 18570937)
- afimoxifene inhibits the reaction [the compound results in decreased expression of INSIG2 mRNA] (PMID 21233418)
- afimoxifene inhibits the reaction [the compound results in decreased expression of IRF2 mRNA] (PMID 21233418)
- afimoxifene inhibits the reaction [the compound results in decreased expression of IRF2BPL mRNA] (PMID 21233418)
- afimoxifene inhibits the reaction [the compound results in increased expression of ISG20L2 mRNA] (PMID 21233418)
- afimoxifene inhibits the reaction [the compound results in increased expression of KLF10 mRNA] (PMID 21233418)
- [the compound co-treated with Progesterone] results in increased expression of KLK10 mRNA (PMID 20686372)
- afimoxifene inhibits the reaction [the compound results in decreased expression of LNX1 mRNA] (PMID 21233418)
- [the compound co-treated with Progestins] results in increased expression of LPL protein (PMID 3312052)
- afimoxifene inhibits the reaction [the compound results in decreased expression of LRCH3 mRNA] (PMID 21233418)
- afimoxifene inhibits the reaction [the compound results in increased expression of LRRFIP2 mRNA] (PMID 21233418)
- afimoxifene inhibits the reaction [the compound results in decreased expression of LYPD3 mRNA] (PMID 21233418)
- afimoxifene inhibits the reaction [the compound results in increased expression of MANEAL mRNA] (PMID 21233418)
- afimoxifene inhibits the reaction [the compound results in decreased expression of MBOAT2 mRNA] (PMID 21233418)
- afimoxifene inhibits the reaction [the compound results in decreased expression of MCC mRNA] (PMID 21233418)
- [Malathion co-treated with the compound] results in increased expression of MCM2 mRNA (PMID 18204794)
- [Parathion co-treated with the compound] results in increased expression of MCM2 mRNA (PMID 18204794)
- afimoxifene inhibits the reaction [the compound results in decreased expression of MEAF6 mRNA] (PMID 21233418)
- Copper promotes the reaction [[Progesterone co-treated with the compound] results in decreased expression of MKI67 protein] (PMID 32004626)
- Lead inhibits the reaction [[Progesterone co-treated with the compound] results in decreased expression of MKI67 protein] (PMID 32004626)
- afimoxifene inhibits the reaction [the compound results in decreased expression of MMP16 mRNA] (PMID 21233418)
- afimoxifene inhibits the reaction [the compound results in increased expression of MREG mRNA] (PMID 21233418)
- afimoxifene inhibits the reaction [the compound results in increased expression of MRPS2 mRNA] (PMID 21233418)
- afimoxifene inhibits the reaction [the compound results in increased expression of MYB mRNA] (PMID 21233418)
- afimoxifene inhibits the reaction [the compound results in increased expression of MYC mRNA] (PMID 21233418)
- afimoxifene inhibits the reaction [the compound results in decreased expression of MYO1B mRNA] (PMID 21233418)
- afimoxifene inhibits the reaction [the compound results in increased expression of MYOF mRNA] (PMID 21233418)
- afimoxifene inhibits the reaction [the compound results in increased expression of NAB2 mRNA] (PMID 21233418)
- afimoxifene inhibits the reaction [the compound results in increased expression of NBPF1 mRNA] (PMID 21233418)
- afimoxifene inhibits the reaction [the compound results in decreased expression of NEFM mRNA] (PMID 21233418)
- afimoxifene inhibits the reaction [the compound results in increased expression of NEIL2 mRNA] (PMID 21233418)
- afimoxifene inhibits the reaction [the compound results in increased expression of NOLC1 mRNA] (PMID 21233418)
- afimoxifene inhibits the reaction [the compound results in increased expression of NOP56 mRNA] (PMID 21233418)

Compound: Estrogens (MeSH D004967)
